Reaction: ATP + 3-Dimethylallyl-4-hydroxybenzoate + 3-Amino-4,7-dihydroxy-8-methylcoumarin <-> Diphosphate + AMP + Novobiocic acid (SABIO-RK)

Streptomyces niveus: 8-demethylnovobiocic acid synthase (EC 6.3.1.15), novL (Q9L9F6). Source: Cloning, overexpression, and purification of novobiocic acid synthetase from Streptomyces spheroides NCIMB 11891 (PMID 10801869).
  3-Dimethylallyl-4-hydroxybenzoate + ATP + 3-Amino-4,7-dihydroxy-8-methylcoumarin => AMP + Novobiocic acid + Diphosphate; rate law Michaelis-Menten; recombinant; pH 8, 30 °C; concentration(ATP) 0.005 M, Km(3-Dimethylallyl-4-hydroxybenzoate) 1.9e-05 M, concentration(3-Amino-4,7-dihydroxy-8-methylcoumarin) 0.001 M, concentration(3-Dimethylallyl-4-hydroxybenzoate) 0 to 0.001 M
  3-Dimethylallyl-4-hydroxybenzoate + ATP + 3-Amino-4,7-dihydroxy-8-methylcoumarin => AMP + Novobiocic acid + Diphosphate; rate law Michaelis-Menten; recombinant; pH 8, 30 °C; Km(3-Amino-4,7-dihydroxy-8-methylcoumarin) 0.000131 M, concentration(3-Amino-4,7-dihydroxy-8-methylcoumarin) 0 to 0.001 M, concentration(3-Dimethylallyl-4-hydroxybenzoate) 0.001 M, concentration(ATP) 0.005 M
Streptomyces niveus: 8-demethylnovobiocic acid synthase (EC 6.3.1.15), novL (Q9L9F6). Source: Mass spectrometric characterization of a three-enzyme tandem reaction for assembly and modification of the novobiocin skeleton (PMID 15218104).
  ATP + 3-Amino-4,7-dihydroxy-8-methylcoumarin + 3-Dimethylallyl-4-hydroxybenzoate => AMP + Novobiocic acid + Diphosphate; rate law Sequential Bi Bi; pH 7.5; kcat 0.47 ± 0.01333 s^-1, concentration(3-Amino-4,7-dihydroxy-8-methylcoumarin) 0.001 M, kcat/Km(3-Dimethylallyl-4-hydroxybenzoate) 7.333e+04 ± 1500 M^-1 s^-1, concentration(ATP) 0.005 M, Km(3-Dimethylallyl-4-hydroxybenzoate) 6.4e-06 ± 2e-07 M, concentration(3-Dimethylallyl-4-hydroxybenzoate) 1e-06 to 4e-05 M
  ATP + 3-Amino-4,7-dihydroxy-8-methylcoumarin + 3-Dimethylallyl-4-hydroxybenzoate => Novobiocic acid + Diphosphate + AMP; rate law Sequential Bi Bi; pH 7.5; concentration(ATP) 0.005 M, kcat/Km(3-Dimethylallyl-4-hydroxybenzoate) 6e+04 ± 5000 M^-1 s^-1, concentration(3-Amino-4,7-dihydroxy-8-methylcoumarin) 0.001 M, concentration(3-Dimethylallyl-4-hydroxybenzoate) 1e-06 to 4e-05 M, kcat 0.515 s^-1, Km(3-Dimethylallyl-4-hydroxybenzoate) 8.7e-06 ± 2e-07 M